Pathway figure: Cancer-Associated Fibroblasts: Mechanisms of Tumor Progression and Novel Therapeutic Targets
Paper: Cancer-Associated Fibroblasts: Mechanisms of Tumor Progression and Novel Therapeutic Targets. Ralf-Peter Czekay, et al. Cancers (Basel). 2022 Mar;14(5):1231. PMC8909913, F1
Automatic matches of the figure's words to Homo sapiens gene names (unchecked): SMAD7, PATJ, AMOT, SMAD4, MST1, CTNNB1, APC, SMAD1, AFP, SOX2, SERPINE1

Caption: KEGG Pathway map illustrating crosstalk between the TGF-β1 and the Hippo pathways leading to expression of the profibrotic SERPINE1 (PAI-1) and CCN2 (CTGF) genes. TGF-β1 activates a canonical signaling network involving SMAD2/3-dependent transcription of SERPINE1 and CCN2. Noncanonical pathway engagement in response to TGF-β1 (e.g., Hippo) stimulates YAP/TAZ activation and nuclear translocation that cooperate with the TGF-βR-phosphorylated SMAD2/3 transcriptional effectors and the shuttle SMAD4 to induce high-level SERPINE1 (PAI-1) and CCN2 (CTGF) expression. Adapted from the KEGG integrated database [].
